Rational Use of Complement Inhibitors in Kidney Diseases
The Rational Use of Complement Inhibitors in Kidney Diseases. Fadi Fakhouri, et al. Kidney Int Rep. 2022 Jun;7(6):1165-1178. PMC9171628, F2

(a) Complement involvement in glomerular diseases is multiform: (i) deposition of complement (mainly C3) degradation products in glomeruli; (ii) activation by Igs and immune complexes deposited in glomeruli of the classical and/or the lectin pathway; (iii) C5-driven glomerular inflammatory changes; and (iv) complement-induced noninflammatory endothelial cell damage in complement-mediated renal thrombotic microangiopathy. The extent and weight of complement involvement are variable among distinct glomerular diseases (inset). (b) Complement activation also potentially contributes to kidney tubular and interstitial damage. This activation involves: (i) filtered (increased permeability of the glomerular basement membrane) or leaked (increased permeability of the peritubular capillaries) circulating complement components or (ii) locally synthetized ones. Hypoxia and ischemia/reperfusion in the kidney triggers complement activation through the induction of Fut2, the ensuing abnormal fucosylation of (mainly proximal) tubular cells, which activates MASP2 (lectin pathway) via CL-11.,, Hypoxia and ischemia/reperfusion also induces the synthesis of factor B (FB) and C3 by tubular cells, while potentially decreasing the expression of the inhibitory FH and MCP., After C3 activation, properdin provides a docking platform for tC3b and the C3 convertase assembly at the surface of the tubular cells, promoting the formation of the MAC. C3a binds to its receptor at the surface of the tubular cells, activates AKT and β-catenin pathway, and increases the secretion of versican that promotes the epithelial-mesenchymal transition and interstitial fibrosis. Similarly, C3a and C5a recruit inflammatory cells in the interstitium, which contributes to the development of interstitial fibrosis. Heme, which is released in the circulation during hemolysis and rhabdomyolysis, is filtered by the glomeruli and can directly activate C3 in the tubular lumen. Besides, proteinuria, a hallmark of glomerular diseases, inhibits the fixation of FH at the surface of the tubular cells, hence amplifying local complement activation. Finally, tubular apoptotic cells (notably after injury) are cleared via the activation of the classical complement pathway. CL-11, collectin-11; FB, factor B; FH, factor H; Fut2, fucosyl-transferase 2; MAC, membrane attack complex; TMA, thrombotic microangiopathy.

Automatic matches of the figure's words to Homo sapiens gene names (unchecked): C3, MASP2, C4B, TRA
Automatic matches of the figure's words to Mus musculus gene names (unchecked): C3, su, Masp2, C4b
